Potential use of copper chelators and copper ionophores/copper-containing nanodrugs in melanoma cells with distinct phenotypes, including those induced by inhibitors of mutated BRAF (BRAFi) and MEK (MEKi)
Copper in melanoma: At the crossroad of protumorigenic and anticancer roles. Natalia Chrzan, et al. Redox Biol. 2025 Apr;81(NA). PMC11880738, F4

The potential use of copper chelators and copper ionophores/copper-containing nanodrugs in melanoma cells with distinct phenotypes, including those induced by inhibitors of mutated BRAF (BRAFi) and MEK (MEKi). BRAFi/MEKi-untreated melanoma cells with BRAF mutations (left panel) frequently exhibit a glycolytic phenotype resulting from the inhibition of the microphthalmia-associated transcription factor (MITF)-peroxisome proliferator-activated receptor γ coactivator 1α (PGC1α) axis. The early response to BRAFi/MEKi, which is associated with the inhibition of MEK/ERK phosphorylation, enables the upregulation of the level and activity of MITF (middle panel). This is followed by the induction of specific melanoma phenotypes, e.g., a differentiation phenotype and the upregulation of oxidative phosphorylation (OXPHOS). After the development of resistance to BRAFi/MEKi, which is frequently associated with reactivation or overactivation of the BRAF/MEK/ERK signaling pathway, distinct melanoma phenotypes can be acquired, including either differentiation or dedifferentiation phenotypes along with distinct metabolic states (right panel). All of these states can be targeted by distinct copper-modulating drugs

Text mining of the figure suggests these Homo sapiens genes: KRAS, HRAS, NRAS, BRAF, MAP2K2, MAP2K1, MAPK3, MAPK1, MITF, PPARGC1A
